# TGFB1 (transforming growth factor beta 1) (part 6 of 8)

Organism: Homo sapiens
Source: CollecTRI2
Regulator class: candidate transcription cofactor
Content: signed links from curated resources and from text mining of abstracts (ExTRI2); counts in brackets are statements of an increase or a decrease

Repressed targets, continued:
- ACACA: ExTRI2; PMID 32705260
- ACADM: ExTRI2; PMID 23046869
- ACE2: ExTRI2 (0 up, 15 down); PMID 37579743, 32577652, 31387171, 26232095, 23174757, 34274504, 33841418, 26223920
- ACLY: ExTRI2 (2 up, 1 down); PMID 3481431, 34491895
- ACOX1: ExTRI2 (1 up, 1 down); PMID 33864298, 23996730
- ADAM10: ExTRI2 (1 up, 1 down); PMID 24950026, 29058717
- ADAM15: ExTRI2; PMID 20851104
- ADAM19: ExTRI2 (3 up, 2 down); PMID 27574697, 24103556, 18714391, 20065949
- ADAM9: ExTRI2 (1 up, 1 down); PMID 11955914, 12717386
- ADAMTS1: ExTRI2 (1 up, 1 down); PMID 16675485, 11108265
- ADAMTS5: ExTRI2 (1 up, 2 down); PMID 23982761, 22324945, 17067994, 38137403
- ADAMTS7: ExTRI2; PMID 32148246
- ADAMTS9: ExTRI2; PMID 15883123
- ADGRE5: ExTRI2 (0 up, 4 down); PMID 12414513, 29952218, 31397926
- ADH1A: ExTRI2 (0 up, 2 down); PMID 20129692
- ADIPOQ: ExTRI2 (0 up, 4 down); PMID 22910030, 36548206, 26341460, 25877612, 31430950, 16213747
- ADIPOR1: ExTRI2; PMID 20336470, 33213041
- ADIPOR2: ExTRI2; PMID 20336470
- ADM: ExTRI2 (5 up, 5 down); PMID 27665970, 25786563, 15005577, 11511315, 11557262, 17900349, 9564871, 14517225
- ADRB2: ExTRI2 (2 up, 8 down); PMID 22796455, 11138844, 24978189, 25591042, 37923730, 33032603, 37024146
- AFP: ExTRI2 (3 up, 18 down); PMID 25105025, 1705121, 1282669, 1280599, 26955393, 2475226, 1689487, 15657445
- AGMAT (agmatinase (putative)): ExTRI2; PMID 9494113
- AGTR2: ExTRI2 (1 up, 3 down); PMID 9888501, 23460581, 10537123, 27765882
- AHR: ExTRI2 (10 up, 14 down); PMID 11259615, 26818761, 35083738, 9405238, 9145908, 30425241, 7788861, 27519288 and 10 more
- AHSG: ExTRI2 (1 up, 1 down); PMID 25900303, 14576184
- AKR1A1 (aldo-keto reductase family 1 member A1): ExTRI2 (0 up, 2 down); PMID 31166951
- ALB: ExTRI2 (7 up, 28 down); PMID 1705121, 1282669, 2479550, 2169730, 1417179, 19003131, 1280599, 1321511 and 21 more
- ALDH1A1 (aldehyde dehydrogenase 1 family member A1): ExTRI2 (2 up, 5 down); PMID 25769430, 22430847, 35117718, 24120944, 26559475, 29115987
- ALDH2: ExTRI2 (3 up, 1 down); PMID 33253299, 30801261
- ALKBH5: ExTRI2 (1 up, 1 down); PMID 35318034, 35279083
- ALPK1: ExTRI2 (0 up, 2 down); PMID 7979191, 11213076
- AMBRA1: ExTRI2; PMID 34773645
- AMH: ExTRI2 (1 up, 1 down); PMID 25276836, 26617281, 22682966, 34247498, 16141389, 22689696, 27396341, 8895659 and 3 more
- ANLN: ExTRI2; PMID 10749696
- ANO1: ExTRI2 (5 up, 3 down); PMID 37333255, 25268501, 30144053, 25839162
- ANXA1 (annexin A1): ExTRI2 (0 up, 2 down); PMID 29201239, 29065150
- ANXA3: ExTRI2 (1 up, 2 down); PMID 35958909, 31358027, 34621173
- ANXA6: ExTRI2; PMID 29065150
- AOC3: ExTRI2 (0 up, 2 down); PMID 27036009, 37774061
- APLN: ExTRI2 (0 up, 3 down); PMID 34465345, 29676521
- APLP2: ExTRI2; PMID 37479189
- APOA1: ExTRI2 (0 up, 6 down); PMID 7734442, 1321511, 1280599, 2479550
- APOA2: ExTRI2; PMID 1280599
- APOD: ExTRI2; PMID 37286538
- APOM: ExTRI2 (0 up, 10 down); PMID 15238217, 28039587
- AQP11: ExTRI2 (1 up, 1 down); PMID 32512939
- AQP2 (aquaporin 2): ExTRI2 (1 up, 6 down); PMID 35685285, 34650636, 31447686
- AQP5: ExTRI2 (1 up, 5 down); PMID 37549151, 32746702, 29397411
- AREL1: ExTRI2; PMID 37522329
- ARHGAP24: ExTRI2; PMID 36549646
- ARHGAP35: ExTRI2 (1 up, 1 down); PMID 16707504
- ARHGEF2: ExTRI2 (3 up, 1 down); PMID 20089843, 25143398, 21986943
- ARHGEF3: ExTRI2; PMID 28315487
- ARID3A: ExTRI2; PMID 18583319, 31672272
- ASAH1 (N-acylsphingosine amidohydrolase 1): ExTRI2 (1 up, 1 down); PMID 25942476, 7779408
- ASIC3: ExTRI2 (0 up, 2 down); PMID 18466073
- ATCAY: ExTRI2; PMID 31796853
- ATG3: ExTRI2; PMID 29138833
- ATP1B1 (ATPase Na+/K+ transporting subunit beta 1): ExTRI2; PMID 20501797
- ATP2A2: ExTRI2 (1 up, 1 down); PMID 24535220, 22049534
- ATP6V1B1: ExTRI2; PMID 30648263
- AVP: ExTRI2 (0 up, 4 down); PMID 8867047, 9106261, 9651548
- AXIN1: ExTRI2 (1 up, 2 down); PMID 18083923, 29353205
- AXIN2: ExTRI2 (1 up, 7 down); PMID 29409120, 31249661, 30166344, 34277628, 18083923, 20048602
- AZIN2: ExTRI2; PMID 9494113
- B2M: ExTRI2 (0 up, 2 down); PMID 26983758, 26003168
- B3GALT4: ExTRI2 (0 up, 3 down); PMID 25384497
- B4GALT1: ExTRI2; PMID 10891333, 30611775
- BAMBI: ExTRI2 (10 up, 16 down); PMID 27909336, 20886049, 26258650, 20173182, 34970543, 26765958, 31186664, 29575577 and 22 more
- BASP1: ExTRI2; PMID 35975860
- BATF2: ExTRI2 (0 up, 3 down); PMID 31174572, 31277716
- BBC3: ExTRI2 (4 up, 4 down); PMID 27649654, 23243310, 10614724, 37781863, 20640889
- BCL2L1: ExTRI2 (10 up, 20 down); PMID 22297256, 19136942, 12076717, 20060813, 10547074, 10534343, 16157589, 10551260 and 17 more
- BCL3 (BCL3 transcription coactivator): ExTRI2; PMID 31054955
- BDKRB2: ExTRI2 (3 up, 1 down); PMID 36924903, 15923209, 31309451, 11557514
- BDNF: ExTRI2 (4 up, 2 down); PMID 11746354, 25658940
- BECN1: ExTRI2 (8 up, 7 down); PMID 22322529, 19903843, 34285225, 35958909, 29505816, 31358027, 36166308, 26286721 and 10 more
- BFAR: ExTRI2; PMID 33914044
- BFSP2: ExTRI2; PMID 15942192
- BGLAP: ExTRI2, SIGNOR (23 up, 65 down); PMID 11331591, 7817811, 19051235, 8612541, 18251649, 2783570, 11597027, 11278818 and 63 more
- BIRC2: ExTRI2 (0 up, 2 down); PMID 12858047, 16324212
- BIRC5: ExTRI2 (1 up, 1 down); PMID 35252214, 19531477
- BMP5: ExTRI2 (2 up, 2 down); PMID 23054396, 34671716, 35054776, 1339316, 26316705
- BMPR1A: ExTRI2; PMID 11675415, 25116393
- BST2: ExTRI2 (0 up, 3 down); PMID 23840623
- BTC: ExTRI2; PMID 30285803
- BTF3P11 (basic transcription factor 3 pseudogene 11): ExTRI2 (3 up, 1 down); PMID 16632761, 20820764
- C1GALT1 (core 1 synthase, glycoprotein-N-acetylgalactosamine 3-beta-galactosyltransferase 1): ExTRI2 (0 up, 2 down); PMID 28035353
- C1GALT1C1: ExTRI2 (0 up, 3 down); PMID 28035353
- C1QB: ExTRI2 (0 up, 2 down); PMID 11074155
- C1QTNF6: ExTRI2 (1 up, 1 down); PMID 29091876, 27155158, 33245899
- C1S: ExTRI2; PMID 9211832
- C5AR2: ExTRI2; PMID 23263555
- CACNA1G: ExTRI2; PMID 16883604
- CACNG7: ExTRI2; PMID 19144047
- CADM1: ExTRI2 (1 up, 4 down); PMID 21543205, 23741316
- CALB2: ExTRI2 (0 up, 2 down); PMID 36939028, 34997082, 9364321
- CALM2: ExTRI2; PMID 9414428
- CALM3: ExTRI2; PMID 21478334
- CASP10: ExTRI2 (1 up, 1 down); PMID 11431430
- CASP14: ExTRI2; PMID 15537824
- CASP8: ExTRI2 (2 up, 5 down); PMID 35163520, 15879113, 19270180, 22948185, 31153006, 17560553
- CASR: ExTRI2; PMID 30838870
- CAST (calpastatin): ExTRI2 (1 up, 1 down); PMID 9332454, 11023827, 8086485
- CAT: ExTRI2 (6 up, 14 down); PMID 21131394, 29061379, 12379279, 8994394, 9227641, 34794237, 7515058, 9125108 and 13 more
- CAV1: ExTRI2 (14 up, 20 down); PMID 21375514, 25109503, 20646460, 17178917, 24454806, 25658089, 29259049, 23459460 and 17 more
- CAV3: ExTRI2; PMID 16883604
- CBR3-AS1: ExTRI2; PMID 28212533, 32543888
- CCBE1: ExTRI2 (0 up, 3 down); PMID 32089745, 36781122
- CCL15: ExTRI2 (3 up, 2 down); PMID 37987774, 14603463, 26483204, 23891973
- CCL16: ExTRI2 (0 up, 2 down); PMID 27589056
- CCL17: ExTRI2 (4 up, 10 down); PMID 12615364, 17023689, 12413771, 30250029, 16859899, 30676129, 18937546
- CCL26 (C-C motif chemokine ligand 26): ExTRI2; PMID 15480317
- CCL3 (C-C motif chemokine ligand 3): ExTRI2 (7 up, 11 down); PMID 8394405, 8568261, 16705092, 9822259, 25395300, 10570307, 20380722, 21850266 and 7 more
- CCL4: ExTRI2 (3 up, 8 down); PMID 28935976, 8568261, 30586675, 9822259, 9848081, 14603463, 37240885, 10607682
- CCL5: ExTRI2 (14 up, 21 down); PMID 10190694, 29998198, 16564576, 29107385, 18252865, 34101732, 21189258, 20429874 and 13 more
- CCN3: ExTRI2 (4 up, 17 down); PMID 16294274, 21618206, 12149257, 20195391, 31545412, 28858296, 31170244, 16311085 and 5 more
- CCN5: ExTRI2 (3 up, 3 down); PMID 30571728, 16311085, 26218313, 24386815, 34977500
- CCNA2: ExTRI2, SIGNOR (11 up, 45 down); PMID 7592630, 21370740, 17325033, 15066998, 24567145, 31170244, 9268374, 15498127 and 23 more
- CCNB1: ExTRI2 (2 up, 4 down); PMID 17459720, 12114729, 32380077, 21664967, 30489086
- CCND1: ExTRI2 (58 up, 65 down); PMID 27364974, 10454739, 24236150, 38022728, 17961557, 7824270, 16690606, 26463992 and 106 more
- CCND2: ExTRI2 (3 up, 8 down); PMID 16525033, 11281653, 11687963, 18780765, 9332304, 31015579, 23989931, 7862452 and 3 more
- CCND3: ExTRI2; PMID 11687963, 7824270, 27682492
- CCNG2: ExTRI2; PMID 9139721
- CCNL2: ExTRI2 (1 up, 1 down); PMID 15777850, 22573578, 9525695, 21227291, 15004518
- CCR1: ExTRI2 (5 up, 2 down); PMID 10696139, 37360572, 10679062
- CCR3: ExTRI2 (0 up, 2 down); PMID 9500790, 10679062, 20214667
- CCR7: ExTRI2 (8 up, 9 down); PMID 25961925, 16027362, 17330136, 17429842, 10233873, 9949163, 29702464, 32544250 and 7 more
- CD109: ExTRI2 (1 up, 5 down); PMID 22694813, 38161417, 33635167, 31403228, 29221155, 21751813
- CD160: ExTRI2; PMID 36110864
- CD163: ExTRI2 (3 up, 3 down); PMID 15136587, 29031722, 33614685, 36857852, 35215110
- CD1D: ExTRI2 (0 up, 6 down); PMID 15654963, 18433720, 18760855
- CD209: ExTRI2 (0 up, 4 down); PMID 11884427, 21179465
- CD226 (CD226 molecule): ExTRI2 (0 up, 9 down); PMID 2541074, 28109751, 30255106, 29392336, 27756784, 30908480
- CD244: ExTRI2 (0 up, 4 down); PMID 22438812
- CD247: ExTRI2 (0 up, 2 down); PMID 19259799, 8616801
- CD248: ExTRI2 (1 up, 4 down); PMID 24555435, 27863512, 30285896
- CD27: ExTRI2; PMID 10084701
- CD28: ExTRI2; PMID 10084701
- CD2AP: ExTRI2; PMID 33936277
- CD300A: ExTRI2 (0 up, 2 down); PMID 20498708, 21482706
- CD34: ExTRI2 (11 up, 9 down); PMID 29274061, 15326111, 11840268, 1895756, 12139758, 16093362, 10639326, 28303407 and 6 more
- CD4: ExTRI2 (1 up, 1 down); PMID 7963515, 8642767
- CD40: ExTRI2 (8 up, 16 down); PMID 9710231, 17671397, 17967972, 24484319, 10229111, 18426675, 20067543, 18547634 and 10 more
- CD40LG: ExTRI2 (4 up, 5 down); PMID 11672591, 32822747, 11321361, 23946112, 32337277, 10084701, 8103067, 12933809
- CD47 (CD47 molecule): ExTRI2; PMID 26867675, 30539968
- CD48: ExTRI2 (0 up, 3 down); PMID 31421859
- CD68: ExTRI2; PMID 26867675
- CD69: ExTRI2 (4 up, 5 down); PMID 23696902, 24076049, 3908742, 11853577, 14645158, 9562377, 22048775, 37468506 and 5 more
- CD74 (CD74 molecule): ExTRI2 (0 up, 3 down); PMID 36142162
- CD80: ExTRI2 (10 up, 17 down); PMID 10469366, 14578402, 12381916, 11698282, 28557137, 18426675, 16517699, 28985848 and 16 more
- CD83: ExTRI2 (3 up, 4 down); PMID 23361571, 24484319, 25997495, 18547634, 10201996, 11012755, 24022014, 20037294
- CD86: ExTRI2 (8 up, 21 down); PMID 20670615, 28557137, 17029006, 10229111, 18426675, 22294105, 11601034, 24484319 and 21 more
- CD96 (CD96 molecule): ExTRI2 (1 up, 2 down); PMID 30411378, 30908480
- CDC25A: ExTRI2 (3 up, 14 down); PMID 9163429, 10969803, 9858615, 25266660, 14752278, 24269534, 10376964, 18830930 and 2 more
- CDC25C: ExTRI2 (1 up, 2 down); PMID 17374997, 17459720, 11278746
- CDCP1: ExTRI2 (0 up, 3 down); PMID 29351434, 31871141
- CDH1: ExTRI2, GOA (224 up, 531 down); PMID 26451614, 22905131, 18774639, 33463102, 28925484, 27188428, 21371426, 24684802 and 689 more
- CDH3: ExTRI2 (0 up, 2 down); PMID 18202193, 30258943
- CDH5: ExTRI2 (7 up, 21 down); PMID 31939623, 24106276, 24935972, 23359533, 36092732, 27693460, 32319539, 26729221 and 15 more
- CDK1: ExTRI2 (4 up, 11 down); PMID 7593274, 8180123, 10542199, 10537037, 1630817, 8311125, 17459720, 10221767 and 6 more
- CDK14: ExTRI2 (0 up, 3 down); PMID 37670966
- CDK2 (cyclin dependent kinase 2): ExTRI2 (7 up, 39 down); PMID 16461923, 11836565, 9659520, 34981457, 7647036, 11687963, 15498127, 19948884 and 33 more
- CDK20: ExTRI2 (1 up, 2 down); PMID 10454739, 11807830
- CDK4: ExTRI2, SIGNOR (4 up, 35 down); PMID 8402878, 7824270, 7647036, 11836565, 15498127, 7862452, 23420090, 15922743 and 28 more
- CDK6: ExTRI2 (3 up, 8 down); PMID 27364974, 34981457, 11836565, 30840889, 9332304, 15696189, 26655928, 23125221 and 3 more
- CDKN2C: ExTRI2 (0 up, 2 down); PMID 32646642, 18047835
- CDO1: ExTRI2 (0 up, 5 down); PMID 24553827
- CDX2: ExTRI2; PMID 16433625
- CEBPA: ExTRI2 (0 up, 6 down); PMID 12753899, 7694071, 26341460, 36785790, 32034145, 20127032, 31546150
- CEMIP: ExTRI2 (2 up, 5 down); PMID 37196767, 37034499, 26518873, 35474501, 30241936
- CERS1 (ceramide synthase 1): ExTRI2; PMID 22535372
- CES3: ExTRI2; PMID 23140643
- CETN1: ExTRI2; PMID 7817811
- CFTR: ExTRI2 (3 up, 48 down); PMID 30119655, 24978189, 15361357, 29789655, 31590401, 30595527, 34463266, 34707004 and 10 more
- CGB5: ExTRI2 (5 up, 4 down); PMID 8089606, 18412775, 8175984, 1727823, 25300619, 1940549, 8916209
- CHI3L1: ExTRI2 (0 up, 2 down); PMID 11315922
- CIDEA: ExTRI2 (0 up, 2 down); PMID 17080483
- CIITA: ExTRI2 (3 up, 22 down); PMID 15824515, 9036950, 9645608, 16360884, 9013947, 10229095, 19358337, 23681904 and 8 more
- CIRBP: ExTRI2 (2 up, 2 down); PMID 30461215, 24337574, 27395339
- CITED1: ExTRI2; PMID 25755924, 17047318
- CITED2: ExTRI2 (2 up, 8 down); PMID 16675452, 28084522, 30177819, 22814619, 12960175
- CKM: ExTRI2 (0 up, 2 down); PMID 18211587
- CKS1B (CDC28 protein kinase regulatory subunit 1B): ExTRI2 (0 up, 5 down); PMID 8845303, 15610763
- CKS1BP7: ExTRI2 (0 up, 3 down); PMID 14676846, 15610763, 26963853
- CLCA1: ExTRI2 (1 up, 1 down); PMID 25268501, 27296651
- CLCA2: ExTRI2 (0 up, 3 down); PMID 34869368, 24386311
- CLCA4: ExTRI2; PMID 24386311
- CLCN5: ExTRI2 (1 up, 1 down); PMID 33936272, 31054069
- CLCN7: ExTRI2; PMID 33936272
- CLDN1 (claudin 1): ExTRI2 (6 up, 16 down); PMID 32692865, 21880834, 28316062, 32211449, 22761434, 36998201, 28083679, 22268650 and 9 more
- CLDN15: ExTRI2; PMID 36998201
- CLDN2: ExTRI2 (2 up, 2 down); PMID 36961882, 16314472, 18031476
- CLDN5 (claudin 5): ExTRI2 (0 up, 8 down); PMID 22003091, 26006017, 26090865, 31632528, 36314682, 25721792, 25742314
- CLDN6: ExTRI2; PMID 28867761
- CLDN7: ExTRI2 (1 up, 2 down); PMID 28832026, 33974136, 21957188
- CLEC1B: ExTRI2 (1 up, 4 down); PMID 29702464
- CLEC3B: ExTRI2 (0 up, 5 down); PMID 25464362, 7589422, 8894142, 8941674
- CMKLR1: ExTRI2 (1 up, 1 down); PMID 16863918, 22118966
- CMPK1: ExTRI2 (0 up, 3 down); PMID 28414100, 28560285, 21829520
- CNR2: ExTRI2 (1 up, 1 down); PMID 29789558
- COL6A1: ExTRI2; PMID 11279127, 33562728
- COL6A3: ExTRI2 (1 up, 1 down); PMID 11279127, 28781950, 33214660, 30066698
- CORIN: ExTRI2; PMID 37827215
- COX8A: ExTRI2; PMID 25651912
- CP: ExTRI2 (2 up, 1 down); PMID 20666606, 36849849
- CPT1A: ExTRI2 (1 up, 1 down); PMID 36196456, 37811696
- CPT1B: ExTRI2; PMID 23996730
- CSF2: ExTRI2 (20 up, 15 down); PMID 9228299, 22300324, 24258001, 15031532, 10822085, 10503948, 18090870, 8113672 and 23 more
- CSF2RA: ExTRI2; PMID 11263341
- CSF3: ExTRI2 (0 up, 2 down); PMID 28775207, 18090870, 26157066
- CSH2: ExTRI2; PMID 2055184
- CSN2: ExTRI2 (0 up, 6 down); PMID 18335503, 2085442, 18024957, 7998965
- CSNK2B: ExTRI2 (0 up, 2 down); PMID 30171795
- CSTA: ExTRI2; PMID 20069132
- CSTB: ExTRI2 (1 up, 2 down); PMID 24452274, 31180557
- CTH: ExTRI2; PMID 19913099
- CTNNBIP1: ExTRI2; PMID 26317904
- CTR9 (CTR9 component of Paf1/RNA polymerase II complex): ExTRI2; PMID 27306982
- CTSC: ExTRI2 (0 up, 3 down); PMID 36849849, 30596522
- CTSG (cathepsin G): ExTRI2; PMID 2055184
- CTSK: ExTRI2 (3 up, 3 down); PMID 31446224, 16045809, 38014468, 20930325, 24519885, 30543834, 33202935, 36643234
- CTSL: ExTRI2 (1 up, 7 down); PMID 35900152, 31370861, 11177576, 3488314, 31446224, 21911934, 10849756
- CUL3: ExTRI2 (0 up, 2 down); PMID 29472636
- CXADR: ExTRI2 (1 up, 6 down); PMID 12571626, 21791114, 16452224, 23955085
- CXCL1: ExTRI2 (2 up, 13 down); PMID 26252654, 25344051, 33889572, 11745457, 23665907, 26388668, 19451693, 22290877 and 5 more
- CXCL10: ExTRI2 (7 up, 6 down); PMID 17188669, 29785126, 37471168, 7768303, 9042660, 29053336, 12663757, 21693323 and 6 more
- CXCL3: ExTRI2 (5 up, 10 down); PMID 12714527, 11745457, 26388668, 10570307, 2157456, 11694623, 14603463, 26157066 and 4 more
- CXCL5: ExTRI2 (2 up, 2 down); PMID 30014484, 35283273, 19451693, 22408746
- CXCL6: ExTRI2; PMID 21370740, 33683760
- CYCS: ExTRI2 (0 up, 2 down); PMID 37237996, 23046869
- CYP11B1: ExTRI2 (0 up, 3 down); PMID 12525251
- CYP11B2: ExTRI2 (0 up, 3 down); PMID 12525251
- CYP17A1: ExTRI2 (2 up, 20 down); PMID 15625562, 19701832, 8623837, 25140527, 17786540, 9826200, 8536609, 9256360 and 3 more
- CYP1A1 (cytochrome P450 family 1 subfamily A member 1): ExTRI2 (2 up, 11 down); PMID 8085941, 32409577, 9145908, 7808430, 12704789, 11728381
- CYP1A2: ExTRI2 (0 up, 3 down); PMID 29366910, 7808430, 10877000, 37383409
- CYP1B1: ExTRI2 (0 up, 3 down); PMID 9145908, 11728381, 10403529
- CYP2A13: ExTRI2; PMID 11853694
- CYP2E1: ExTRI2 (1 up, 1 down); PMID 25566828, 31584200, 16962935
- CYP3A4: ExTRI2 (1 up, 3 down); PMID 27384304, 29366910, 27161454, 37383409, 30270266
- CYP4F3: ExTRI2; PMID 12522521, 1531626, 7962271
- CYP7A1: ExTRI2 (3 up, 5 down); PMID 18511845, 17920062
- DACH1: ExTRI2 (1 up, 1 down); PMID 25776071, 23787902
- DAXX: ExTRI2; PMID 34359912
- DBP: ExTRI2; PMID 26728457
- DCN: ExTRI2 (37 up, 42 down); PMID 15685080, 9521461, 2037600, 17868111, 8138592, 10462226, 7744809, 10066769 and 59 more
- DCT: ExTRI2 (0 up, 4 down); PMID 31208857, 9020101
- DDAH1: ExTRI2 (0 up, 4 down); PMID 29207068, 32020664, 34808537
- DDB1 (damage specific DNA binding protein 1): ExTRI2; PMID 26477308
- DEDD: ExTRI2; PMID 20553715
- DEPTOR: ExTRI2 (0 up, 14 down); PMID 29397070, 30444896, 25333702, 23362262
- DHCR24: ExTRI2 (0 up, 4 down); PMID 36302480
- DHFR: ExTRI2; PMID 33126053
- DKK1: ExTRI2 (4 up, 13 down); PMID 24250816, 22415826, 18032694, 27670695, 28332284, 33371439, 32603782, 36056781 and 4 more
- DKK3: ExTRI2 (1 up, 1 down); PMID 14580871, 29843383
- DLK1: ExTRI2; PMID 22102178
- DLL4: ExTRI2; PMID 32061928
- DLX4: ExTRI2; PMID 25471527
- DLX5: ExTRI2 (0 up, 2 down); PMID 18021172, 12815054, 23042286
- DNAH10: SIGNOR (0 up, 3 down); PMID 31836722
- DNAI1: ExTRI2; PMID 19245428
- DNMT3B: ExTRI2 (1 up, 7 down); PMID 23789939, 26482896, 20196115, 24898317, 21057085, 36242939, 25361568, 28098901
- DPEP1: ExTRI2 (1 up, 1 down); PMID 26824987
- DPP4: ExTRI2 (2 up, 15 down); PMID 31140748, 15161003, 37907650, 7743667, 17846797, 34483675, 20299602, 10913352 and 5 more
- DPPA3 (developmental pluripotency associated 3): ExTRI2; PMID 19769530
- DPYSL2: ExTRI2 (0 up, 2 down); PMID 29695415
- DRD1: ExTRI2; PMID 37024146
- DUSP13B: ExTRI2 (0 up, 2 down); PMID 35338857, 37476896
- DUSP2: ExTRI2; PMID 37476896
- DUSP4: ExTRI2 (5 up, 4 down); PMID 30322849, 34236463, 35338857, 18704116
- DUSP5 (dual specificity phosphatase 5): ExTRI2; PMID 32867783, 36053282, 27318893
- E2F3: ExTRI2; PMID 33159025, 36254891
- E2F4: ExTRI2 (1 up, 1 down); PMID 18294958, 11027571
- E2F6: ExTRI2; PMID 15048981
- EDN2: ExTRI2; PMID 1722462
- EGF: ExTRI2 (3 up, 2 down); PMID 9052987, 7989108, 31331942, 32432726, 2477840, 9098826, 24861080
- EGLN1 (egl-9 family hypoxia inducible factor 1): ExTRI2 (0 up, 9 down); PMID 23466866, 16815840, 24129188, 23088526, 21239537
- EI24: ExTRI2; PMID 33127511
- EIF2AK3 (eukaryotic translation initiation factor 2 alpha kinase 3): ExTRI2 (1 up, 1 down); PMID 33331417, 25882708, 36012952
- EIF3E: ExTRI2 (1 up, 2 down); PMID 26056130
- ELF3 (E74 like ETS transcription factor 3): ExTRI2 (0 up, 3 down); PMID 30015943, 12747808, 36329620
- ELMO1: ExTRI2; PMID 28219480
- ENAM: ExTRI2; PMID 30243146
- ENO1: ExTRI2; PMID 18070418
- ENPEP: ExTRI2; PMID 10879747, 9486416
- ENPP2: ExTRI2 (0 up, 2 down); PMID 37738399, 15027116
- EOMES: ExTRI2 (3 up, 9 down); PMID 22504655, 17566017, 35942952, 24127404, 27599295, 27156386, 29770951, 21600798 and 5 more
- EPCAM: ExTRI2 (7 up, 5 down); PMID 36077658, 25205054, 31740785, 27501846, 29658391, 24199791, 24141784, 29048660 and 3 more
- EPO (erythropoietin): ExTRI2 (1 up, 9 down); PMID 14741200, 34724959, 1373333, 36552855, 26731474, 1505640, 33705825, 8217788 and 3 more
- EPX: ExTRI2; PMID 8113672
- ERBB2: ExTRI2 (1 up, 2 down); PMID 2563727, 9387273, 16457687, 21590373, 20473902, 30254460
- ERRFI1: ExTRI2; PMID 24830724
- ERVW-1: ExTRI2; PMID 26653761
- ESAM: ExTRI2; PMID 12324734
- ESR1: ExTRI2 (1 up, 13 down); PMID 32313843, 9075708, 33925221, 12461787, 30165855, 23053665, 21451544, 19342445 and 2 more
- ESR2: ExTRI2 (0 up, 2 down); PMID 33974808, 20385358
- ESRP1: ExTRI2 (1 up, 5 down); PMID 31868203, 33089214, 29130517, 34342121, 32945350
- ESRRA: ExTRI2 (1 up, 1 down); PMID 23046869, 27532429
- ETS2: ExTRI2 (1 up, 2 down); PMID 31641227, 21437904
- EYA4: ExTRI2; PMID 29660222
- F2: ExTRI2 (0 up, 2 down); PMID 14698134
- F7: ExTRI2 (0 up, 3 down); PMID 15358161, 1321511
- FABP4: ExTRI2; PMID 27742678, 31249661
- FABP5: ExTRI2; PMID 20211260, 20069132
- FABP7: ExTRI2 (1 up, 1 down); PMID 17549683, 35695814
- FADS2: ExTRI2; PMID 23343495
- FAS (Fas cell surface death receptor): ExTRI2 (7 up, 7 down); PMID 14654978, 8702433, 29747634, 11470242, 12480499, 27765762, 9824263, 11596030 and 10 more
- FASLG: ExTRI2 (6 up, 10 down); PMID 22927667, 11561906, 9892606, 24335017, 10385656, 31808511, 22205032, 27053343 and 10 more
- FBLN1: ExTRI2 (3 up, 2 down); PMID 23762390, 28168724
- FBXO11: ExTRI2; PMID 25827072
- FCAR: ExTRI2 (0 up, 3 down); PMID 8565277
- FCER1A: ExTRI2 (1 up, 10 down); PMID 24068671, 15879091, 15373772, 25522163, 26297757, 20304823
- FCER1G: ExTRI2; PMID 36066491
- FCER2: ExTRI2 (1 up, 10 down); PMID 2526691, 1714394, 8088869, 1701160, 1825444
- FCGBP: ExTRI2 (0 up, 2 down); PMID 29156811
- FCGR2A: ExTRI2 (1 up, 5 down); PMID 8765047, 16210663, 36131296
- FGB: ExTRI2 (1 up, 7 down); PMID 1689487, 1321511, 23036532, 1707930
- FGF10: ExTRI2 (2 up, 9 down); PMID 30155985, 24770950, 20484817, 23460641, 14726452, 15192047, 27869174, 17634193 and 1 more
- FGF21: ExTRI2 (1 up, 1 down); PMID 37926157, 21372207
- FGF7: ExTRI2 (1 up, 11 down); PMID 30983895, 30155985, 19325470, 34624218, 9284956, 29847822, 8581001, 8867766 and 1 more
- FGF8: ExTRI2 (0 up, 3 down); PMID 15935652
- FGFBP1: ExTRI2 (0 up, 7 down); PMID 16690027, 28053031
- FHL3: ExTRI2 (0 up, 3 down); PMID 7166520, 31693182
- FIGNL1 (fidgetin like 1): ExTRI2; PMID 17352653
- FLI1: ExTRI2; PMID 23359533, 19158279, 16829517
- FLRT3: ExTRI2 (1 up, 3 down); PMID 35560224, 17639085
- FLT3 (fms related receptor tyrosine kinase 3): ExTRI2 (2 up, 2 down); PMID 22078373, 24721775, 9625749, 32199868
- FLT3LG: ExTRI2 (1 up, 1 down); PMID 16129056, 10637491, 18608642, 8634417
- FNDC5: ExTRI2; PMID 25648888
- FOXA2: ExTRI2 (0 up, 4 down); PMID 21625455, 27599506, 20820189, 30597925, 25149047
- FOXE1: ExTRI2; PMID 30652527
- FOXF1: ExTRI2 (2 up, 2 down); PMID 36798677, 25260753, 32244228
- FOXF2: ExTRI2 (1 up, 1 down); PMID 32424142, 36185374
- FOXG1: ExTRI2; PMID 31395862
- FOXJ2: ExTRI2; PMID 27611107
- FOXO4: ExTRI2 (1 up, 1 down); PMID 34837127
- FOXP2: ExTRI2; PMID 29805593
- FSHB: ExTRI2 (4 up, 4 down); PMID 16384533, 12456797, 28262687, 10554146, 14764653, 31724029, 7209186, 24739304 and 3 more
- FST: ExTRI2 (5 up, 4 down); PMID 9427529, 33420269, 29575577, 36411280, 26878215, 8562709, 37492374, 20427661 and 4 more
- FTH1: ExTRI2 (1 up, 1 down); PMID 11012093, 23615405
- FUCA1: ExTRI2; PMID 25470275
- FXYD3: ExTRI2 (0 up, 4 down); PMID 21372379
- FZD4: ExTRI2; PMID 34688334
- GABRG2: ExTRI2; PMID 35513229
- GALC: ExTRI2; PMID 8926036
- GAP43: ExTRI2 (2 up, 2 down); PMID 7582129, 10666336, 29221205, 11906205
- GAS5: ExTRI2 (1 up, 1 down); PMID 34092613, 34903500
- GAS7: ExTRI2; PMID 14603463
- GATA1: ExTRI2 (1 up, 1 down); PMID 23438076, 10807762
- GATA3: ExTRI2 (2 up, 15 down); PMID 16087702, 11045997, 11009098, 16220539, 15804285, 37672715, 26227022, 30291167 and 3 more
- GATA6 (GATA binding protein 6): ExTRI2 (3 up, 3 down); PMID 21071980, 21629665, 19597127, 21127043, 31365537, 35186778
- GCH1: ExTRI2; PMID 33126053
- GCLC: ExTRI2 (1 up, 13 down); PMID 15629866, 18230716, 11912197, 16639014, 12824300, 24849033, 9374111, 25353619 and 3 more
- GCLM: ExTRI2; PMID 25353619
- GCM1: ExTRI2 (1 up, 1 down); PMID 26653761, 16433625
- GCNT3: ExTRI2 (1 up, 1 down); PMID 33658337
- GCSH: ExTRI2; PMID 11912197
- GDE1: ExTRI2 (0 up, 2 down); PMID 29138833, 36029069
- GDF1: ExTRI2 (1 up, 2 down); PMID 22535372, 34671716, 18615710, 24275554, 26212015, 17030617
- GDF10: ExTRI2 (2 up, 2 down); PMID 25728212, 10079200, 35728045, 35163520, 28394782, 10419686
- GEMIN2 (gem nuclear organelle associated protein 2): ExTRI2 (1 up, 1 down); PMID 35614883, 18031476
- GFI1 (growth factor independent 1 transcriptional repressor): ExTRI2 (0 up, 4 down); PMID 19188499, 20190815, 19505891, 22406269
- GFPT1 (glutamine--fructose-6-phosphate transaminase 1): ExTRI2 (0 up, 3 down); PMID 11094865
- GGH: ExTRI2; PMID 12673394, 33682941, 10320562
- GHRH: ExTRI2 (1 up, 4 down); PMID 7980597
- GJB2: ExTRI2 (1 up, 1 down); PMID 29587265, 33968919
- GLIS2: ExTRI2; PMID 37394585
- GLRX: ExTRI2 (0 up, 9 down); PMID 15297967, 19968960, 16980552
- GLUL: ExTRI2 (4 up, 5 down); PMID 1968087, 19450710, 15246211, 1975257, 30679596, 36455675, 8398979
- GNAI1: ExTRI2; PMID 8366123, 7622573
- GNE: ExTRI2; PMID 16940427
- GNRHR: ExTRI2; PMID 12456797, 15637149
- GOLM1: ExTRI2; PMID 30615900, 29365054
- GOT1: ExTRI2 (0 up, 3 down); PMID 36404310, 37095942
- GPC1: ExTRI2 (1 up, 1 down); PMID 7544118, 17210685
- GPNMB: ExTRI2 (1 up, 2 down); PMID 35280996, 19350579
- GPR174: ExTRI2; PMID 28423340
- GPR68: ExTRI2; PMID 36010617
- GPT: ExTRI2 (1 up, 2 down); PMID 29938495, 20384945
- GPX3: ExTRI2; PMID 27435875
- GPX4: ExTRI2 (1 up, 2 down); PMID 37765018, 31140862, 33351681, 32471991
- GRHL2: ExTRI2 (0 up, 2 down); PMID 23943797, 28067907
- GRPR: ExTRI2; PMID 19631696
- GSDMD: ExTRI2 (2 up, 2 down); PMID 35902863, 32117956
- GSN (gelsolin): ExTRI2 (3 up, 3 down); PMID 15302865, 26482896, 32784008, 30177722
- GSR: ExTRI2; PMID 15222754
- GSTA5: ExTRI2; PMID 27602565
- GSTK1: ExTRI2 (1 up, 1 down); PMID 9678489, 8612316
- GSTP1: ExTRI2 (0 up, 2 down); PMID 24141771, 33491741, 8425266
- GUCY1A1: ExTRI2 (1 up, 2 down); PMID 30260287
- GYS1 (glycogen synthase 1): ExTRI2; PMID 32236143
- GZMA: ExTRI2 (1 up, 2 down); PMID 16286245, 8380302, 18768831
- GZMB: ExTRI2 (5 up, 11 down); PMID 22927667, 16286245, 34563233, 30546961, 29392336, 26431276, 9550324, 19542449 and 7 more
- HABP2: ExTRI2 (0 up, 3 down); PMID 27462075
- HAND1: ExTRI2; PMID 33101849
- HAVCR1: ExTRI2; PMID 26332568
- HCG22: ExTRI2; PMID 25813999
- HCST (hematopoietic cell signal transducer): ExTRI2 (0 up, 5 down); PMID 21816829, 21789015, 22438812, 34856757
- HGF (hepatocyte growth factor): ExTRI2 (21 up, 67 down); PMID 7720642, 23657814, 10777703, 28837064, 30155985, 1532309, 15153617, 1459995 and 49 more
- HGS: ExTRI2 (0 up, 2 down); PMID 34777698, 12554698
- HHEX: ExTRI2 (1 up, 2 down); PMID 31792183, 20941375, 23011350, 15016828, 32922661, 28910321
- HLA-A: ExTRI2; PMID 24339874
- HLA-C: ExTRI2 (2 up, 2 down); PMID 18316325, 7641324, 29140787, 11852430
- HLA-DPB1 (major histocompatibility complex, class II, DP beta 1): ExTRI2; PMID 9135559
